SynGO synapse annotation of Pacsin1
GO-CAM causal activity model. Organism: Rattus norvegicus.
Rationale: Fig.3: "PACSIN1 knockdown reduces NMDA-induced GluA2 internalization" - "These data indicate that PACSIN1 may not regulate AMPAR trafficking under basal conditions." - " the amount of internalized myc-GluA2 was significantly reduced in PACSIN1 knockdown neurons compared with control neurons (internalization index, pSuper, 1 ± 0.04; sh#1, 0.68 ± 0.03) (Fig. 3 E and F). The reduction in NMDA-induced myc-GluA2 internalization caused by PACSIN1 shRNA could be fully rescued by the expression of an shRNA-resistant PACSIN1 rescue construct in the hippocampal neurons (0.92 ± 0.05) (Fig. 3 E and F). " Fig.4: "PICK1 binding to the PACSIN1-variable region is required for activity-dependent GluA2 internalization" - "there was a significant decrease in intracellular myc-GluA2 following NMDA stimulation in neurons that were transfected with HA-PACSIN1 tmE, which had reduced binding with PICK1 (0.84 ± 0.03) (Fig. 4 D and E).". Experimental description: - "Cultured neurons were prepared from E18 rat pups as described previously (44)." - Species of over-expressed PACSIN1 is not stated in the publication. The authors were contacted for additional information (dd 16/3/2018, Victor Anggono [[e-mail address]]). Answer: " Dear Pim, The PACSIN1 cDNA that we used in the PNAS paper is of murine (mouse) origin. If you require further information, please do not hesitate to contact me directly. Best wishes, Victor"
Gene products: Pacsin1

Annotated activities:
1. activity of Pacsin1 [RNAi, cell-based assay, confocal microscopy, over expression analysis: PMID 23918399]
   part of: regulation of postsynaptic neurotransmitter receptor internalization (occurs in glutamatergic synapse (part of hippocampal formation)) [PMID 23918399]